chito-oligosaccharide deacetylase (chito-oligosaccharide mono-deacetylase, UniProt P37794)

Organism: Escherichia coli K-12
EC: 3.5.1.105

Reactions catalysed:
Diacetylchitobiose-6-phosphate + Water => N'-monoacetylchitobiose-6'-phosphate + Acetic acid

Function:
ChbG is a chito-oligosaccharide deacetylase encoded by the chb operon, which encodes enzymes involved in growth on N,N'-diacetylchitobiose as the sole source of carbon. ChbG is required for utilization of chitobiose and chitotriose, but not cellobiose, as the sole source of carbon. (EcoCyc)